IMP biosynthesis via salvage pathway in Methanobacterium lacus (strain AL-21)

Class: Purine metabolism

Sub-pathway: IMP from hypoxanthine
Step 1 of 1: Hypoxanthine/guanine phosphoribosyltransferase, gene hpt (Metbo_0197), UniProt F0T7W2, EC 2.4.2.8
  IMP + diphosphate = hypoxanthine + 5-phospho-alpha-D-ribose 1-diphosphate [RHEA:17973]
  GMP + diphosphate = guanine + 5-phospho-alpha-D-ribose 1-diphosphate [RHEA:25424]
  Location: Cytoplasm
  Evidence for the pathway: by sequence model
